Nt5e (MGI:MGI:99782)
Organism: Mus musculus
Type: Gene Ontology causal activity model

Annotated activities:
- Nt5e has 5'-nucleotidase activity; occurs in lung [mutant phenotype: PMID 16547283]
- Nt5e acts causally upstream of or within adenosine biosynthetic process (occurs in lung) [mutant phenotype: PMID 16547283]
- Nt5e acts causally upstream of or within AMP catabolic process (occurs in lung) [mutant phenotype: PMID 16547283]
- Nt5e acts causally upstream of or within negative regulation of inflammatory response [mutant phenotype: PMID 16547283]
Other statements:
- Nt5e (located in membrane (part of lung)) [direct assay: PMID 16547283]
- Nt5e (located in plasma membrane (part of adipocyte)) [direct assay: PMID 11375348]